Organism: Cyanothece sp. PCC 7425
Source: RegPrecise 3
Regulator type: RNA regulatory element
Size: 3 genes in 3 operons
Method: comparative genomics reconstruction; positions are relative to the first gene's start codon

Regulated operons:
Operon IF17
  Element: CATCGTTCATCTCCA... at -130 (score 50.9)
  IF17 (Cyan7425_4644): Glutamine synthetase inactivating factor IF17
Operon IF17
  Element: TCGTTCATCTCTCCA... at -154 (score 50.4)
  IF17 (Cyan7425_2387): Glutamine synthetase inactivating factor IF17
Operon IF17
  Element: GATCGTTCATCTCTC... at -132 (score 49.3)
  IF17 (Cyan7425_1393): Glutamine synthetase inactivating factor IF17

Regulon: glnA regulon
Biological process: Nitrogen assimilation
Effector: L-glutamine
Regulator family: RF01739
Regulog: glnA - Cyanobacteria
